Cyclin cye-1-cdk2 complex
Organism: Caenorhabditis elegans
Complex Portal accession: CPX-1127

Cyclin-dependent protein kinase complex. Required for G1 to S phase transition of the mitotic cell cycle. Hyper-phosphorylation of Rb proteins by the complex leads to their inactivation which allows transcription of E2F-controlled genes. Regulates proliferation, quiescent state and cell fate during the development of several cell lineages. Phosphorylates and inhibits the translational repressor gld-1 and thus prevents entry into meiosis in order to regulate the pool of germline stem cells and the size of the mitotic zone in the gonads.

Gene Ontology: cyclin E1-CDK2 complex (GO:0097134); G1/S transition of mitotic cell cycle (GO:0000082)

Components:
cye-1 (G1/S-specific cyclin-E, UniProt O01501)
cdk-2 (Cyclin-dependent kinase 2, UniProt O61847)

EC: 2.7.11.22
Evidence: physical interaction evidence used in manual assertion (ECO:0000353); intact:EBI-14063691
References: PMID 21455289, PMID 17476329, PMID 17115027, PMID 22102824